5-dimethylallylindole-3-acetonitrile biosynthetic gene cluster from Streptomyces coelicolor A3(2) (MIBiG BGC0002128)

Organism: Streptomyces coelicolor A3(2) (NCBI taxon 100226)
Biosynthetic class: other
Locus: AL645882.2, positions 8279373-8288044. Evidence linking the locus to the compound: Heterologous expression
Annotation: completeness unknown, quality questionable.

Compounds
- 5-dimethylallylindole-3-acetonitrile: SMILES CC(C)=CCC1=CC2=C(C=C1)[NH]C=C2CC#N; database ids npatlas:NPA032817

Genes, in cluster order
- SCO7467 (CAC36059.1): hypothetical protein. predicted role: biosynthetic; domains indole_PTase
- SCO7468 (CAD55403.1): putative flavin-binding monooxygenase. predicted role: biosynthetic, additional; domains FMO-like, Pyr_redox_2
- SCO7469 (CAC44647.1): phenylacetate-CoA ligase. predicted role: biosynthetic, additional; domain order AMP-binding; EC 6.2.1.30
- SCO7470 (CAC44648.1): putative phenylacetic acid degradation protein PaaI
- SCO7471 (CAC44649.1): putative phenylacetic acid degradation protein PaaA
- SCO7472 (CAC44650.1): putative phenylacetic acid degradation protein PaaB
- SCO7473 (CAC44651.1): putative phenylacetic acid degradation protein PaaC
- SCO7474 (CAC44652.1): putative phenylacetic acid degradation protein PaaD
- SCO7475 (CAC44653.1): putative phenylacetic acid degradation NADH oxidoreductase PaaE. predicted role: other

References: PMID 23430264, doi:10.1074/jbc.M112.436451